Organism: Homo sapiens
Modification: phosphorylation

Substrates and sites (the sources may list a subunit or partner of the modifying enzyme):
SGK1: Thr256 [SIGNOR; PMID 10191262]

Enzyme: PDPK2P
Protein name: Putative 3-phosphoinositide-dependent protein kinase 2